Data on one enzyme class from the literature (BRENDA) (part 3 of 7)

Cofactors:
- the enzyme exhibits considerably lower activitywith dGTP, GTP, dCTP, dTTP and UTP compared to ATP; Plasmodium falciparum [Chauhan 2017]
- ATP; Escherichia coli, Homo sapiens, Drosophila melanogaster, Caenorhabditis elegans, Saccharomyces cerevisiae [Bokhari 2019, Karow 1997b, Capp 2009, Takata 2013, Jung 2014, Georgescu 2017]
- ATP (dependent on); Plasmodium falciparum [Suntornthiticharoen 2006b]
- ATP (the enzyme shows maximum helicase activity in the presence of ATP (60%)); Plasmodium falciparum [Chauhan 2017]
- CTP (the enzyme shows low helicase activity in the presence of CTP (35%)); Plasmodium falciparum [Chauhan 2017]
- dATP (dATP supports unwinding at 42% of the efficiency of ATP); Plasmodium falciparum [Suntornthiticharoen 2006b]
- dATP (the enzyme shows maximum helicase activity in the presence of dATP (58%)); Plasmodium falciparum [Chauhan 2017]

Metals and ions:
- Ca2+, Zn2+, Cd2+, Cu2+, Ni2+, Ag2+ and Co2+ are unable to support the activity; Pisum sativum [Phan 2003]
- effect of different metal ions on MtUvrB helicase activity, poor activation of DNA unwinding activity by CA2+, Zn2+, Cu2+, Co2+, and Fe3+; Mycobacterium tuberculosis [Thakur 2016]
- not affected by Ca2+ or Zn2+; Plasmodium falciparum [Suntornthiticharoen 2006b]
- Ca2+ (ATP hydrolysis in the presence of MgCl2 is 2fold higher than in the presence of either MnCl2 or CaCl2); Saccharomyces cerevisiae [Monroe 2005]
- Ca2+ (MER3 ATPase activity requires a divalent cation. Maximal activity can be observed in the presence of either Ca2+, Mg2+, or Mn2+, whereas Zn2+ does not support the ATPase activity); Saccharomyces cerevisiae [Nakagawa 2001]
- Co2+ (activity 3-5-fold lower when magnesium ions are replaced by); Hepacivirus C [Mukovnya 2008]
- Co2+ (supports activity similar to that with Mg2+); Mycobacterium tuberculosis [Curti 2006]
- KCl (optimal concentration: 100 mM. Inhibition at 200 mM); Homo sapiens [Tuteja 1995]
- KCl (optimum concentration: 250 mM. Completely inhibited at 400 mM); Pisum sativum [Phan 2003]
- KCl (required, the optimal salt concentration for activity is 50 mM. Salt concentrations of 150 mM and 200 mM are completely inhibitory to the helicase activity); Arabidopsis thaliana [Rizvi 2016]
- Mg2+; Mycobacterium tuberculosis [Balasingham 2012]
- Mg2+ (2 mM used in assay conditions); Caenorhabditis elegans [Jung 2014]
- Mg2+ (8 mM used in assay conditions); Drosophila melanogaster [Capp 2009]
- Mg2+ (ATP hydrolysis in the presence of MgCl2 is 2fold higher than in the presence of either MnCl2 or CaCl2); Saccharomyces cerevisiae [Monroe 2005]
- Mg2+ (MER3 ATPase activity requires a divalent cation. Maximal activity can be observed in the presence of either Ca2+, Mg2+, or Mn2+, whereas Zn2+ does not support the ATPase activity); Saccharomyces cerevisiae [Nakagawa 2001]
- Mg2+ (Mg2+ or Mn2+ required, optimal activity at 4 mM MgCl2); adeno-associated virus 2 [Smith 1998]
- Mg2+ (Mg2+ or Mn2+ required, optimum concentration of MgCl2 is 1 mM); Pisum sativum [Tuteja 1996]
- Mg2+ (Mg2+-dependent enzyme); Sulfurisphaera tokodaii [Li 2008]
- Mg2+ (absolute requirement for divalent cations. Mg2+ at 2.0 mM concentration optimally fulfills this requirement. At 8.0 mM MgCl2 the activity is totally inhibited); Pisum sativum [Phan 2003]
- Mg2+ (activates DNA unwinding activity, required for the ATPase activity); Mycobacterium tuberculosis [Thakur 2016]
- Mg2+ (dependent on, 5 mM used in assay conditions); Homo sapiens [Karow 1997b]
- Mg2+ (little or no unwinding is observed when Mg2+ was replaced with Zn2+); Caenorhabditis elegans [Hyun 2008]
- Mg2+ (maximal NTPase activity achieved in the presence of 1.5-2 mM MgCl2); Hepacivirus C [Mukovnya 2008]
- Mg2+ (maximal activity is obtained with Mg2+, whereas Co2+ and Ca2+ are much less effective in this regard. No activity is observed with Mn2+ or Zn2+); Saccharomyces cerevisiae [Prakash 2005]
- Mg2+ (required); Homo sapiens, Plasmodium falciparum, Arabidopsis thaliana, Escherichia coli, Geobacillus stearothermophilus, Archaeoglobus fulgidus, Bacillus subtilis, Saccharolobus solfataricus, Saccharomyces cerevisiae, human papillomavirus 11, Mus musculus [Karow 1997a, Suntornthiticharoen 2014, Schroepfer 2014, Bhattacharyya 2014, De Falco 2018, Nickens 2018, Windgassen 2016, Chojnacki 2018, Ng 2015, Rizvi 2016]
- Mg2+ (required for maximal activity, optimal concentration: 0.8 mM. Inhibition at 4 mM); Homo sapiens [Tuteja 1995]
- Mg2+ (requirement for divalent metal ions. Helicase activity is stimulated most by MgCl2 at a concentration of 1.5 mM); Thermus thermophilus HB8 [Collins 2003]
- Mg2+ (the enzyme requires a divalent cation (Mg2+, Mn2+, or Ca2+) for its helicase activity, with Mg2+ being the preferred cofactor. The enzyme exists in solution as a salt-stable dimer and is capable of assembling into a salt-sensitive oligomer that is significantly larger than a hexamer in the presence of a divalent cation (Mg2+) and an adenine nucleotide (ATP, dATP, or ADP) or its analog (ATPgammaS or AMPPNP)); Saccharolobus solfataricus [Guo 2010]
- Mg2+ (unwinding activity requires Mg2+); Plasmodium falciparum [Suntornthiticharoen 2006a]
- Mg2+ (unwinding activity requires Mg2+, 2 mM used in assay conditions); Plasmodium falciparum [Suntornthiticharoen 2006b]
- MgCl2 (required, optimal concentration: 5 mM); Mycobacterium tuberculosis [Curti 2006]
- Mn2+; Mycobacterium tuberculosis [Balasingham 2012]
- Mn2+ (2.0 mM, supports 80% of the activity compared to Mg2+); Pisum sativum [Phan 2003]
- Mn2+ (ATP hydrolysis in the presence of MgCl2 is 2fold higher than in the presence of either MnCl2 or CaCl2); Saccharomyces cerevisiae [Monroe 2005]
- Mn2+ (MER3 ATPase activity requires a divalent cation. Maximal activity can be observed in the presence of either Ca2+, Mg2+, or Mn2+, whereas Zn2+ does not support the ATPase activity); Saccharomyces cerevisiae [Nakagawa 2001]
- Mn2+ (Mg2+ or Mn2+ required); Pisum sativum, adeno-associated virus 2 [Tuteja 1996, Smith 1998]
- Mn2+ (MnCl2 stimulates activity, though not as well as the MgCl2); Thermus thermophilus HB8 [Collins 2003]
- Mn2+ (activates DNA unwinding activity); Mycobacterium tuberculosis [Thakur 2016]
- Mn2+ (activity 3-5-fold lower when magnesium ions are replaced by); Hepacivirus C [Mukovnya 2008]
- Mn2+ (supports ATPase activity with 2fold lower efficiency compared to Mg2+); Mycobacterium tuberculosis [Curti 2006]
- NaCl (induces dissociation of MtUvrB-ssDNA complexes); Mycobacterium tuberculosis [Thakur 2016]
- NaCl (optimal concentration is 50-100 mM, higher concentrations inhibit helicase activity); adeno-associated virus 2 [Smith 1998]
- NaCl (optimal concentration: 50 mM); Mycobacterium tuberculosis [Curti 2006]
- Ni2+ (activity 3-5-fold lower when magnesium ions are replaced by); Hepacivirus C [Mukovnya 2008]
- Ni2+ (supports ATPase activity with 3fold lower efficiency compared to Mg2+); Mycobacterium tuberculosis [Curti 2006]
- Zn2+ (BcMCM amino-terminus can bind single-stranded DNA and harbors a zinc atom, BcMCM contains 0.11 zinc atoms per mole); Bacillus cereus [Samuels 2009]
- Zn2+ (activity 3-5-fold lower when magnesium ions are replaced by); Hepacivirus C [Mukovnya 2008]
- Zn2+ (contains a zinc-binding domain); Escherichia coli, Homo sapiens [Bokhari 2019]

Activators (+):
- ATP (catalytic DNA helicase activity coupled with NTPase stimulated by); Hepacivirus C [Mukovnya 2008]
- DNA (MtUvrB possesses intrinsic ATPase activity that is greatly stimulated by both single- and double-stranded DNA); Mycobacterium tuberculosis [Thakur 2016]
- DNA (stimulates the ATPase activity of the enzyme); Homo sapiens [Karow 1997b]
- DNA (the presence of DNA greatly stimulates the hydrolysis of ATP); Drosophila melanogaster [Capp 2009]
- Double-stranded DNA (MER3 ATPase activity is stimulated by either single- or double-stranded DNA); Saccharomyces cerevisiae [Nakagawa 2001]
- Double-stranded DNA (the enzyme is strongly stimulated by either single- or double-stranded DNA); Homo sapiens [Karow 1997a]
- dsDNA (ATPase activity of StoHerA is stimulated by ssDNA and dsDNA); Sulfurisphaera tokodaii [Zhang 2008]
- heterotrimeric single-stranded DNA binding protein replication protein A (enhances DNA helicase activity of Mph1); Saccharomyces cerevisiae [Prakash 2005]
- in isolation, HerA helicase and NurA nuclease possess little or no enzymatic activity. Efficient processing of DNA ends requires their reconstitution in a specific physical complex; Saccharolobus solfataricus [Blackwood 2012]
- polyadenylate (doubling of ATPase activity in the presence of); Hepacivirus C [Mukovnya 2008]
- polyuridylate (doubling of ATPase activity in the presence of, lowers Km for the ATP substrate); Hepacivirus C [Mukovnya 2008]
- repair proteins Mre11 (stimulates helicase activity); Sulfurisphaera tokodaii [Zhang 2008]
- replication protein A (from Caenorhabditis elegans, stimulates helicase activity); Caenorhabditis elegans [Hyun 2008]
- replication protein A (stimulates activity); Bos taurus [Turchi 1992]
- replication protein A (stimulates helicase activity); Homo sapiens [Sidorova 2008]
- single-stranded DNA (MER3 ATPase activity is stimulated by either single- or double-stranded DNA); Saccharomyces cerevisiae [Nakagawa 2001]
- single-stranded DNA (required); Pisum sativum [Phan 2003]
- single-stranded DNA (stimulates); Bacillus anthracis [Naqvi 2003]
- single-stranded DNA (stimulates activity); Bacillus cereus [Samuels 2009]
- single-stranded DNA (the enzyme is strongly stimulated by either single- or double-stranded DNA); Homo sapiens [Karow 1997a]
- single-stranded DNA (the enzyme requires single-stranded DNA for activation); Saccharomyces cerevisiae [Prakash 2005]
- single-stranded DNA binding protein (stimulates activity and forms a protein/protein complex with the mini-chromosome maintenance protein helicase); Saccharolobus solfataricus [Carpentieri 2002]
- single-stranded DNA-binding protein (of Escherichia coli, stimulates activity); Saccharomyces cerevisiae [Bennett 1998]
- single-stranded DNA-binding protein (single-stranded DNA-binding proteins stimulate); Saccharomyces cerevisiae [Nakagawa 2001]
- ssDNA (ATPase activity of StoHerA is stimulated by ssDNA and dsDNA); Sulfurisphaera tokodaii [Zhang 2008]
- ssDNA (stimulates ATPase activity); Streptococcus pneumoniae [Ruiz-Maso 2006]
- ssDNA-binding protein (SSB, inclusion of Escherichia coli ssDNA-binding protein (SSB) induces a third fast unwinding mode four times faster than the normal RecQ mode and enhances the overall helicase activity (affinity, rate, and processivity). SSB stimulation is, furthermore, observed in the RecQ deletion mutants, including the variant missing the WH domain. Escherichia coli SSB interacts with RecQ using the conserved and structurally dynamic SSB C-terminal sequence (SSB-Ct, Met-Asp-Phe-Asp-Asp-Asp-Ile-Pro-Phe)); Escherichia coli [Bagchi 2018]
- SsoCdc6-2 protein (stimulates the DNA-binding activity of the enzyme); Saccharolobus solfataricus [Jiang 2007b]
- SsoCdc6-2 protein (stimulates the binding of the helicase onto the forked DNA); Saccharolobus solfataricus [Jiang 2007a]

Inhibitors (-):
- Hel E is inhibited by replication fork structures; Bos taurus [Turchi 1992]
- no inhibition of unwinding activity by aphidicolin, genistein, mitoxantrone, and netropsin; Plasmodium falciparum [Suntornthiticharoen 2014]
- the Holliday junction-specific endonuclease from Sulfolobus tokodaii (StoHjc) inhibits in vitro; Sulfurisphaera tokodaii [Li 2008]
- (NH4)2SO4 (45 mM); Pisum sativum [Tuteja 1996]
- 2',3'-ddATP (inhibition of NTPase activity of NS3 protein by NTP derivatives); Hepacivirus C [Mukovnya 2008]
- 2',3'-ddGTP (inhibition of NTPase activity of NS3 protein by NTP derivatives); Hepacivirus C [Mukovnya 2008]
- 2',3'-ddTTP (inhibition of NTPase activity of NS3 protein by NTP derivatives); Hepacivirus C [Mukovnya 2008]
- 2'-dATP (inhibition of NTPase activity of NS3 protein by NTP derivatives); Hepacivirus C [Mukovnya 2008]
- 2'-deoxythymidine 5'-phosphoryl-beta,gamma-hypophosphate (i.e. ppopT, dTTP analogue, most efficient inhibitor of NTPase activity among nucleotide derivaties, inhibits the ATP-dependent helicase reaction and also the ATP-independent duplex unwinding, structure of nucleic base and ribose fragment of NTP molecule have a slight effects on inhibitory properties); Hepacivirus C [Mukovnya 2008]
- 2'-dGTP (inhibition of NTPase activity of NS3 protein by NTP derivatives); Hepacivirus C [Mukovnya 2008]
- 2'-dTTP (inhibition of NTPase activity of NS3 protein by NTP derivatives); Hepacivirus C [Mukovnya 2008]
- 3'-dATP (inhibition of NTPase activity of NS3 protein by NTP derivatives); Hepacivirus C [Mukovnya 2008]
- 3'-dGTP (inhibition of NTPase activity of NS3 protein by NTP derivatives); Hepacivirus C [Mukovnya 2008]
- 3'-dUTP (inhibition of NTPase activity of NS3 protein by NTP derivatives); Hepacivirus C [Mukovnya 2008]
- Aclarubicin; Plasmodium falciparum [Suntornthiticharoen 2006a, Suntornthiticharoen 2006b]
- actinomycin; Pisum sativum [Tran 2011]
- actinomycin C1; Pisum sativum [Phan 2003]
- ADP (inhibition of NTPase activity of NS3 protein by NTP derivatives); Hepacivirus C [Mukovnya 2008]
- ammonium sulfate (45 mM, complete inhibition); Pisum sativum [Phan 2003]
- AMP (inhibition of NTPase activity of NS3 protein by NTP derivatives); Hepacivirus C [Mukovnya 2008]
- ATP (10 mM); Pisum sativum [Tuteja 1996]
- ATP (the optimum concentration of ATP for DNA helicase activity is 1.0 mM. At 8 mM ATP the DNA unwinding activity of PDH120 is inhibited); Pisum sativum [Phan 2003]
- ATPgammaS; Drosophila melanogaster [Ozsoy 2001]
- beta,gamma-methylene-ATP (efficient inhibitor, like the N1-oxides N1-oxoadenosine 5'-triphosphate and N1-hydroxyinosine 5'-triphosphate); Hepacivirus C [Mukovnya 2008]
- dATP inhibits unwinding; Hepacivirus C [Frick 2007]
- daunorubicin; Pisum sativum, Plasmodium falciparum [Phan 2003, Suntornthiticharoen 2006a, Suntornthiticharoen 2006b]
- daunorubicin (0.01 mM, completely inhibits DNA helicase reaction); Pisum sativum [Tuteja 1996]
- daunorubicin (inhibit the unwinding activity); Plasmodium falciparum [Suntornthiticharoen 2014]
- daunorubicin (less efficient inhibition of DNA helicase activity, but no inhibition of ATPase activity); Pisum sativum [Tran 2011]
- DNA topoisomerase SsTop3 (inhibits the Hel112 helicase activity on Holliday junctions and stimulates formation and stabilization of such structures); Saccharolobus solfataricus [De Falco 2018]
- doxorubicin; Plasmodium falciparum [Suntornthiticharoen 2006a, Suntornthiticharoen 2006b]
- doxorubicin (inhibits the unwinding activity); Plasmodium falciparum [Suntornthiticharoen 2014]
- doxorubicin (less efficient inhibition of DNA helicase activity, but no inhibition of ATPase activity); Pisum sativum [Tran 2011]
- dsDNA (0.01 mM); Pisum sativum [Tuteja 1996]
- EDTA; Escherichia coli [Windgassen 2016]
- EDTA (5 mM); Pisum sativum, Plasmodium falciparum [Tuteja 1996, Suntornthiticharoen 2006a]
- EDTA (5 mM, complete inhibition); Pisum sativum, Homo sapiens [Phan 2003, Tuteja 1995]
- EDTA (the enzyme activity is inhibited by 5 mM EDTA); Plasmodium falciparum [Suntornthiticharoen 2006b]
- Ethidium bromide; Pisum sativum [Phan 2003]
- GTP (inhibition of NTPase activity of NS3 protein by NTP derivatives); Hepacivirus C [Mukovnya 2008]
- histone H1 (0.001 mg/ml, inhibits of the DNA helicase activity); Pisum sativum [Tuteja 1996]
- Imidodiphosphate (maximal inhibitory activity among diphosphate analogues, non-catalytic and catalytic conditions, inhibits the ATP-dependent helicase reaction but no effect on the ATP-independent duplex unwinding, structure of nucleic base and ribose fragment of NTP molecule have a slight effects on inhibitory properties); Hepacivirus C [Mukovnya 2008]
- KCl (200 mM, inhibits); Plasmodium falciparum [Suntornthiticharoen 2006a]
- KCl (30% inhibition occurs when KCl concentration is increased from 15 to 200 mM); Saccharomyces cerevisiae [Prakash 2005]
- KCl (400 mM); Pisum sativum [Tuteja 1996]
- KCl (inhibited by 200 mM KCl); Plasmodium falciparum [Suntornthiticharoen 2006b]
- KCl (optimal concentration: 100 mM. Inhibition at 200 mM); Homo sapiens [Tuteja 1995]
- KCl (optimum concentration: 250 mM. Completely inhibited at 400 mM); Pisum sativum [Phan 2003]
- KCl (required, the optimal salt concentration for activity is 50 mM. Salt concentrations of 150 mM and 200 mM are completely inhibitory to the helicase activity); Arabidopsis thaliana [Rizvi 2016]
- KCl (slight decrease of activity in presence of); Hepacivirus C [Mukovnya 2008]
- M13 dsDNA (0.03 mM, complete inhibition); Pisum sativum [Phan 2003]
- M13 ssDNA (0.03 mM, complete inhibition); Pisum sativum [Phan 2003]
- Mg2+ (absolute requirement for divalent cations. Mg2+ at 2.0 mM concentration optimally fulfills this requirement. At 8.0 mM MgCl2 the activity is totally inhibited); Pisum sativum [Phan 2003]
- Mg2+ (required, optimal concentration: 0.8 mM. Inhibition at 4 mM); Homo sapiens [Tuteja 1995]
- N1-hydroxyinosine 5'-triphosphate (inhibition of NTPase activity of NS3 protein by NTP derivatives); Hepacivirus C [Mukovnya 2008]
- N1-O-ATP; Hepacivirus C [Mukovnya 2008]
- N1-OH-ITP; Hepacivirus C [Mukovnya 2008]
- N1-oxoadenosine 5'-triphosphate (inhibition of NTPase activity of NS3 protein by NTP derivatives); Hepacivirus C [Mukovnya 2008]
- NaCl (200 mM, inhibits); Plasmodium falciparum [Suntornthiticharoen 2006a]
- NaCl (above 100 mM); Saccharolobus solfataricus [Guo 2010]
- NaCl (inhibited by 200 mM NaCl); Plasmodium falciparum [Suntornthiticharoen 2006b]
- NaCl (optimal concentration is 50-100 mM, higher concentrations inhibit helicase activity); adeno-associated virus 2 [Smith 1998]
- Nogalamycin; Pisum sativum, Plasmodium falciparum [Phan 2003, Suntornthiticharoen 2006a, Tran 2011, Suntornthiticharoen 2006b]
- Nogalamycin (0.01 mM, completely inhibits DNA helicase reaction); Pisum sativum [Tuteja 1996]
- potassium phosphate; Pisum sativum [Tuteja 1996]
- potassium phosphate (100 mM, complete inhibition); Pisum sativum [Phan 2003]
- RNA (0.01 mM); Pisum sativum [Tuteja 1996]
- RNA-DNA hybrid (the in vitro helicase activity of Hrq1 is decreased about 4fold when unwinding a fork substrate with an RNA-DNA hybrid duplex region relative to a DNA-DNA duplex); Saccharomyces cerevisiae [Nickens 2018]
- single-stranded DNA; Thermus thermophilus HB8 [Collins 2003]
- single-stranded DNA-binding proteins; Saccharomyces cerevisiae [Nakagawa 2001]
- ssDNA (0.01 mM); Pisum sativum [Tuteja 1996]
- SsoCdc6-1 protein (inhibits the DNA-binding activity of SsoMCM); Saccharolobus solfataricus [Jiang 2007b]
- SsoCdc6-1 protein (significantly inhibits the loading activity of the helicase, and this inhibitive effects can not be reversed by the stimulation of SsoCdc6-2 protein); Saccharolobus solfataricus [Jiang 2007a]
- SsoCdc6-1 protein (strongly inhibits the ATPase and DNA helicase activity of the Sulfolobus solfataricus MCM protein); Saccharolobus solfataricus [De Felice 2003]
- SsoCdc6-3 protein (significantly inhibits the loading activity of the helicase, and this inhibitive effects can not be reversed by the stimulation of SsoCdc6-2 protein); Saccharolobus solfataricus [Jiang 2007a]
- streptavidin (the enzyme is completely blocked by streptavidin bound to the 3'-ssDNA tail 6 nucleotides upstream of the single-stranded/double-stranded DNA junction. The enzyme efficiently unwinds the forked duplex with streptavidin bound just upstream of the junction, suggesting that the enzyme recognizes elements of the fork structure to initiate unwinding); Homo sapiens [Brosh 2002]
- tetrabromobenzotriazole inhibits unwinding, no inhibition of ATP hydrolysis; Hepacivirus C [Frick 2007]
- Trypsin; Pisum sativum [Phan 2003]
- UTP (inhibition of NTPase activity of NS3 protein by NTP derivatives); Hepacivirus C [Mukovnya 2008]

Ki:
- 0.00071 mM for Nogalamycin (pH 8.0, 37°C); Pisum sativum [Phan 2003]
- 0.001 mM for Nogalamycin (pH 8.0, 37°C, inhibition of DNA helicase activity); Pisum sativum [Tran 2011]
- 0.004 mM for daunorubicin (pH 8.0, 37°C); Pisum sativum [Phan 2003]
- 0.0052 mM for Ethidium bromide (pH 8.0, 37°C); Pisum sativum [Phan 2003]
- 0.0056 mM for actinomycin C1 (pH 8.0, 37°C); Pisum sativum [Phan 2003]
- 0.01 mM for actinomycin (pH 8.0, 37°C, inhibition of DNA helicase activity); Pisum sativum [Tran 2011]
- 0.017 mM for Nogalamycin (pH 8.0, 37°C, inhibition of ATPase activity); Pisum sativum [Tran 2011]
- 0.097 mM for 2'-deoxythymidine 5'-phosphoryl-beta,gamma-hypophosphate (i.e. ppopT, dTTP analogue, inhibition of NTPase activity of NS3 protein by NTP derivatives); Hepacivirus C [Mukovnya 2008]
- 0.1 mM for actinomycin (pH 8.0, 37°C, inhibition of ATPase activity); Pisum sativum [Tran 2011]
- 0.109 mM for N1-OH-ITP (inhibition of NTPase activity of NS3 protein by NTP derivatives); Hepacivirus C [Mukovnya 2008]
- 0.116 mM for 2',3'-ddATP (inhibition of NTPase activity of NS3 protein by NTP derivatives); Hepacivirus C [Mukovnya 2008]
- 0.116 mM for 2'-dTTP (inhibition of NTPase activity of NS3 protein by NTP derivatives); Hepacivirus C [Mukovnya 2008]
- 0.141 mM for 3'-dATP (inhibition of NTPase activity of NS3 protein by NTP derivatives); Hepacivirus C [Mukovnya 2008]
- 0.145 mM for beta,gamma-methylene-ATP (efficient inhibitor, like the N1-oxides N1-oxoadenosine 5'-triphosphate and N1-hydroxyinosine 5'-triphosphate); Hepacivirus C [Mukovnya 2008]
- 0.205 mM for N1-O-ATP (inhibition of NTPase activity of NS3 protein by NTP derivatives); Hepacivirus C [Mukovnya 2008]
- 0.26 mM for 3'-dUTP (inhibition of NTPase activity of NS3 protein by NTP derivatives); Hepacivirus C [Mukovnya 2008]
- 0.277 mM for 2'-dGTP (inhibition of NTPase activity of NS3 protein by NTP derivatives); Hepacivirus C [Mukovnya 2008]
- 0.291 mM for 2'-dATP (inhibition of NTPase activity of NS3 protein by NTP derivatives); Hepacivirus C [Mukovnya 2008]
- 0.298 mM for 2',3'-ddTTP (inhibition of NTPase activity of NS3 protein by NTP derivatives); Hepacivirus C [Mukovnya 2008]
- 0.443 mM for 3'-dGTP (inhibition of NTPase activity of NS3 protein by NTP derivatives); Hepacivirus C [Mukovnya 2008]
- 0.576 mM for GTP (inhibition of NTPase activity of NS3 protein by NTP derivatives); Hepacivirus C [Mukovnya 2008]
- 0.721 mM for 2',3'-ddGTP (inhibition of NTPase activity of NS3 protein by NTP derivatives); Hepacivirus C [Mukovnya 2008]
- 1.3 mM for ADP (inhibition of NTPase activity of NS3 protein by NTP derivatives); Hepacivirus C [Mukovnya 2008]
- 1.46 mM for UTP (inhibition of NTPase activity of NS3 protein by NTP derivatives); Hepacivirus C [Mukovnya 2008]
- 5 mM for AMP (inhibition of NTPase activity of NS3 protein by NTP derivatives); Hepacivirus C [Mukovnya 2008]

Enzyme: EC 5.6.2.4: DNA 3'-5' helicase.

References:
[Hyun 2008] Hyun, M.; Bohr, V.A.; Ahn B. Biochemical characterization of the WRN-1 RecQ helicase of Caenorhabditis elegans (2008), Biochemistry, 47, 7583-7593.
[Frick 2007] Frick, D.N. The hepatitis C virus NS3 protein: a model RNA helicase and potential drug target (2007), Curr. Issues Mol. Biol., 9, 1-20.
[Sidorova 2008] Sidorova, J.M. Roles of the Werner syndrome RecQ helicase in DNA replication (2008), DNA Repair, 7, 1776-1786.
[Tuteja 1996] Tuteja, N.; Phan, T.N.; Tewari, K.K. Purification and characterization of a DNA helicase from pea chloroplast that translocates in the 3'-to-5' direction (1996), Eur. J. Biochem., 238, 54-63.
[Phan 2003] Phan, T.N.; Ehtesham, N.Z.; Tuteja, R.; Tuteja, N. A novel nuclear DNA helicase with high specific activity from Pisum sativum catalytically translocates in the 3'->5' direction (2003), Eur. J. Biochem., 270, 1735-1745.
[Collins 2003] Collins, R.; McCarthy, T.V. Purification and characterization of Thermus thermophilus UvrD (2003), Extremophiles, 7, 35-41.
[Naqvi 2003] Naqvi, A.; Tinsley, E.; Khan, S.A. Purification and characterization of the PcrA helicase of Bacillus anthracis (2003), J. Bacteriol., 185, 6633-6639.
[Ruiz-Maso 2006] Ruiz-Maso, J.A.; Anand, S.P.; Espinosa, M.; Khan, S.A.; del Solar, G. Genetic and biochemical characterization of the Streptococcus pneumoniae PcrA helicase and its role in plasmid rolling circle replication (2006), J. Bacteriol., 188, 7416-7425.
[Curti 2006] Curti, E.; Smerdon, S.J.; Davis, E.O. Characterization of the helicase activity and substrate specificity of Mycobacterium tuberculosis UvrD (2006), J. Bacteriol., 189, 1542-1555.
[Karow 1997a] Karow, J.K.; Chakraverty, R.K. Hickson, I.D.: The Bloom's syndrome gene product is a 3'-5' DNA helicase (1997), J. Biol. Chem., 272, 30611-30604.
[Bennett 1998] Bennett, R.J.; Sharp, J.A.; Wang, J.C. Purification and characterization of the Sgs1 DNA helicase activity of Saccharomyces cerevisiae (1998), J. Biol. Chem., 273, 9644-9650.
[Nakagawa 2001] Nakagawa, T.; Flores-Rozas, H.; Kolodner, R.D. The MER3 helicase involved in meiotic crossing over is stimulated by single-stranded DNA-binding proteins and unwinds DNA in the 3' to 5' direction. (2001), J. Biol. Chem., 276, 31487-31493.
[Brosh 2002] Brosh, R.M. Jr.; Waheed, J.; Sommers, J.A. Biochemical characterization of the DNA substrate specificity of Werner syndrome helicase (2002), J. Biol. Chem., 277, 23236-23245.
[Prakash 2005] Prakash, R.; Krejci, L.; van Komen, S.; Schürer, A.K.; Kramer, W.; Sung, P. Saccharomyces cerevisiae MPH1 gene, required for homologous recombination-mediated mutation avoidance, encodes a 3' to 5' DNA helicase (2005), J. Biol. Chem., 280, 7854-7860.
[Smith 1998] Smith, R.H.; Kotin, R.M. The Rep52 gene product of adeno-associated virus is a DNA helicase with 3'-to-5' polarity (1998), J. Virol., 72, 4874-4881.
[Turchi 1992] Turchi, J.J.; Murante, R.S.; Bambara, R.A. DNA substrate specificity of DNA helicase E from calf thymus (1992), Nucleic Acids Res., 20, 6075-6080.
[Tuteja 1995] Tuteja, N.; Ochem, A.; Taneja, P.; Tuteja, R.; Skopac, D.; Falaschi, A. Purification and properties of human DNA helicase VI (1995), Nucleic Acids Res., 23, 2457-2463.
[Ozsoy 2001] Ozsoy, A.Z.; Sekelsky, J.J.; Matson, S.W. Biochemical characterization of the small isoform of Drosophila melanogaster RECQ5 helicase (2001), Nucleic Acids Res., 29, 2986-2993.
[Samuels 2009] Samuels, M.; Gulati, G.; Shin, J.H.; Opara, R.; McSweeney, E.; Sekedat, M.; Long, S.; Kelman, Z.; Jeruzalmi, D. A biochemically active MCM-like helicase in Bacillus cereus (2009), Nucleic Acids Res., 37, 4441-4452.
[Suntornthiticharoen 2006a] Suntornthiticharoen, P.; Petmitr, S.; Chavalitshewinkoon-Petmitr, P. Purification and characterization of a novel 3'-5' DNA helicase from Plasmodium falciparum and its sensitivity to anthracycline antibiotics (2006), Parasitology, 133, 389-398.
[Monroe 2005] Monroe, D.S. Jr.; Leitzel, A.K.; Klein, H.L.; Matson, S.W. Biochemical and genetic characterization of Hmi1p, a yeast DNA helicase involved in the maintenance of mitochondrial DNA (2005), Yeast, 22, 1269-1286.
[Mukovnya 2008] Mukovnya, A.V.; Tunitskaya, V.L.; Khandazhinskaya, A.L.; Golubeva, N.A.; Zakirova, N.F.; Ivanov, A.V.; Kukhanova, M.K.; Kochetkov, S.N. Hepatitis C virus helicase/NTPase: an efficient expression system and new inhibitors (2008), Biochemistry (Moscow), 73, 660-668.
[Tran 2011] Tran, N.Q.; Pham, X.H.; Tuteja, R.; Tuteja, N. Inhibition of unwinding and ATPase activities of pea MCM6 DNA helicase by actinomycin and nogalamycin (2011), Plant Signal. Behav., 6, 327-329.
[Balasingham 2012] Balasingham, S.; Zegeye, D.; Homberset, H.; Rossi, M.; Laerdahl, J.; Bohr, V.; Tonjum, T. Enzymatic activities and DNA substrate specificity of Mycobacterium tuberculosis DNA helicase XPB (2012), PLoS ONE, 7, e36960.
[Jiang 2007a] Jiang, P.X.; Wang, J.; Feng, Y.; He, Z.G. Divergent functions of multiple eukaryote-like Orc1/Cdc6 proteins on modulating the loading of the MCM helicase onto the origins of the hyperthermophilic archaeon Sulfolobus solfataricus P2 (2007), Biochem. Biophys. Res. Commun., 361, 651-658.
[Jiang 2007b] Jiang, P.X.; Feng, Y.; He, Z.G. Functional differentiation and cooperative interaction between two eukaryote-like archaeal Orc1/Cdc6 proteins on the replication origin (2007), Biochem. Biophys. Res. Commun., 364, 945-951.
[Zhang 2008] Zhang, S.; Wei, T.; Hou, G.; Zhang, C.; Liang, P.; Ni, J.; Sheng, D.; Shen, Y. Archaeal DNA helicase HerA interacts with Mre11 homologue and unwinds blunt-ended double-stranded DNA and recombination intermediates (2008), DNA Repair, 7, 380-391.
[Li 2008] Li, Z.; Lu, S.; Hou, G.; Ma, X.; Sheng, D.; Ni, J.; Shen, Y. Hjm/Hel308A DNA helicase from Sulfolobus tokodaii promotes replication fork regression and interacts with Hjc endonuclease in vitro (2008), J. Bacteriol., 190, 3006-3017.
[Guo 2010] Guo, X.; Huang, L. A superfamily 3 DNA helicase encoded by plasmid pSSVi from the hyperthermophilic archaeon Sulfolobus solfataricus unwinds DNA as a higher-order oligomer and interacts with host primase (2010), J. Bacteriol., 192, 1853-1864.
[Carpentieri 2002] Carpentieri, F.; de Felice, M.; de Falco, M.; Rossi, M.; Pisani, F.M. Physical and functional interaction between the mini-chromosome maintenance-like DNA helicase and the single-stranded DNA binding protein from the crenarchaeon Sulfolobus solfataricus (2002), J. Biol. Chem., 277, 12118-12127.
[De Felice 2003] De Felice, M.; Esposito, L.; Pucci, B.; Carpentieri, F.; De Falco, M.; Rossi, M.; Pisani, F.M. Biochemical characterization of a CDC6-like protein from the crenarchaeon Sulfolobus solfataricus (2003), J. Biol. Chem., 278, 46424-46431.
[Blackwood 2012] Blackwood, J.K.; Rzechorzek, N.J.; Abrams, A.S.; Maman, J.D.; Pellegrini, L.; Robinson, N.P. Structural and functional insights into DNA-end processing by the archaeal HerA helicase-NurA nuclease complex (2012), Nucleic Acids Res., 40, 3183-3196.
[Suntornthiticharoen 2014] Suntornthiticharoen, P.; Srila, W.; Chavalitshewinkoon-Petmitr, P.; Limudomporn, P.; Yamabhai, M. Characterization of recombinant malarial RecQ DNA helicase (2014), Mol. Biochem. Parasitol., 196, 41-44.
[Schroepfer 2014] Schroepfer, S.; Kobbe, D.; Hartung, F.; Knoll, A.; Puchta, H. Defining the roles of the N-terminal region and the helicase activity of RECQ4A in DNA repair and homologous recombination in Arabidopsis (2014), Nucleic Acids Res., 42, 1684-1697.
[Bhattacharyya 2014] Bhattacharyya, B.; Keck, J.L. Grip it and rip it: structural mechanisms of DNA helicase substrate binding and unwinding (2014), Protein Sci., 23, 1498-1507.
[Thakur 2016] Thakur, M.; Kumar, M.B.; Muniyappa, K. Mycobacterium tuberculosis UvrB is a robust DNA-stimulated ATPase that also possesses structure-specific ATP-dependent DNA helicase activity (2016), Biochemistry, 55, 5865-5883 .
[De Falco 2018] De Falco, M.; Massa, F.; Rossi, M.; De Felice, M. The Sulfolobus solfataricus RecQ-like DNA helicase Hel112 inhibits the NurA/HerA complex exonuclease activity (2018), Extremophiles, 22, 581-589 .
[Nickens 2018] Nickens, D.G.; Rogers, C.M.; Bochman, M.L. The Saccharomyces cerevisiae Hrq1 and Pif1 DNA helicases synergistically modulate telomerase activity in vitro (2018), J. Biol. Chem., 293, 14481-14496 .
[Windgassen 2016] Windgassen, T.A.; Keck, J.L. An aromatic-rich loop couples DNA binding and ATP hydrolysis in the PriA DNA helicase (2016), Nucleic Acids Res., 44, 9745-9757 .
[Chojnacki 2018] Chojnacki, M.; Melendy, T. The human papillomavirus DNA helicase E1 binds, stimulates, and confers processivity to cellular DNA polymerase epsilon (2018), Nucleic Acids Res., 46, 229-241 .
[Bagchi 2018] Bagchi, D.; Manosas, M.; Zhang, W.; Manthei, K.A.; Hodeib, S.; Ducos, B.; Keck, J.L.; Croquette, V. Single molecule kinetics uncover roles for E. coli RecQ DNA helicase domains and interaction with SSB (2018), Nucleic Acids Res., 46, 8500-8515 .
[Ng 2015] Ng, A.J.; Walia, M.K.; Smeets, M.F.; Mutsaers, A.J.; Sims, N.A.; Purton, L.E.; Walsh, N.C.; Martin, T.J.; Walkley, C.R. The DNA helicase recql4 is required for normal osteoblast expansion and osteosarcoma formation (2015), PLoS Genet., 11, e1005160 .
[Rizvi 2016] Rizvi, I.; Choudhury, N.R.; Tuteja, N. Arabidopsis thaliana MCM3 single subunit of MCM2-7 complex functions as 3' to 5' DNA helicase (2016), Protoplasma, 253, 467-475 .
[Bokhari 2019] Bokhari, B.; Parvathaneni, S.; Sharma, S. Role of zinc-binding domains of RecQ helicases (2019), Helicases from All Domains of Life (Ed. Tuteja R.), 2019, 173-189 .
[Karow 1997b] Karow, J.K.; Chakraverty, R.K.; Hickson, I.D. The Blooms syndrome gene product is a 3'-5' DNA helicase (1997), J. Biol. Chem., 272, 30611-30614 .
[Capp 2009] Capp, C.; Wu, J.; Hsieh, T.S. Drosophila RecQ4 has a 3'-5' DNA helicase activity that is essential for viability (2009), J. Biol. Chem., 284, 30845-30852 .
[Takata 2013] Takata, K.; Reh, S.; Tomida, J.; Person, M.; Wood, R. Human DNA helicase HELQ participates in DNA interstrand crosslink tolerance with ATR and RAD51 paralogs (2013), Nat. Commun., 4, 2338 .
[Suntornthiticharoen 2006b] Suntornthiticharoen, P.; Petmitr, S.; Chavalitshewinkoon-Petmitr, P. Purification and characterization of a novel 3-5 DNA helicase from Plasmodium falciparum and its sensitivity to anthracycline antibiotics (2006), Parasitology, 133, 389-398 .
[Jung 2014] Jung, H.; Lee, J.; Choi, S.; Lee, H.; Ahn, B. Characterization of the Caenorhabditis elegans HIM-6/BLM helicase Unwinding recombination intermediates (2014), PLoS ONE, 9, e102402 .
[Georgescu 2017] Georgescu, R.; Yuan, Z.; Bai, L.; de Luna Almeida Santos, R.; Sun, J.; Zhang, D.; Yurieva, O.; Li, H.; ODonnell, M.E. Structure of eukaryotic CMG helicase at a replication fork and implications to replisome architecture and origin initiation (2017), Proc. Natl. Acad. Sci. USA, 114, E697-E706 .
[Chauhan 2017] Chauhan, M.; Tarique, M.; Tuteja, R. Plasmodium falciparum specific helicase 3 is nucleocytoplasmic protein and unwinds DNA duplex in 3' to 5' direction (2017), Sci. Rep., 7, 13146 .